Organism: Influenza A virus (A/Malaya/302/1954(H1N1))
EC: 3.2.1.18
Specific function: Catalyzes the removal of terminal sialic acid residues from viral and cellular glycoconjugates. Cleaves off the terminal sialic acids on the glycosylated HA during virus budding to facilitate virus release. Additionally helps virus spread through the circulation by further removing sialic acids from the cell surface. These cleavages prevent self-aggregation and ensure the efficient spread of the progeny virus from cell to cell. Otherwise, infection would be limited to one round of replication. Described as a receptor-destroying enzyme because it cleaves a terminal sialic acid from the cellular receptors. May facilitate viral invasion of the upper airways by cleaving the sialic acid moieties on the mucin of the airway epithelial cells. Likely to plays a role in the budding process through its association with lipid rafts during intracellular transport. May additionally display a raft-association independent effect on budding. Plays a role in the determination of host range restriction on replication and virulence. Sialidase activity in late endosome/lysosome traffic seems to enhance virus replication.
Domains: Neur (PF00064)

Gene Ontology
Biological process: carbohydrate metabolic process; viral budding from plasma membrane
Cellular component: integral to membrane; host cell plasma membrane; virion membrane
Molecular function: metal ion binding; exo-alpha-(2->3)-sialidase activity; exo-alpha-(2->6)-sialidase activity; exo-alpha-(2->8)-sialidase activity

Protein: Neuraminidase (gene NA, UniProt A4K146, HMDBP14258)